AT2G44660, probable dolichyl pyrophosphate Glc1Man9GlcNAc2 alpha-1,3-glucosyltransferase (Arabidopsis thaliana)

Lipid-related gene in the LIPID MAPS Proteome Database (LMP010974). Gene ID 819074. UniProt O80505.

Synonyms: F16B22.15
EC Number: 2.4.1.265
KEGG pathways: Metabolic pathways; N-Glycan biosynthesis
GO function: transferase activity, transferring hexosyl groups (IEA)
GO process: protein glycosylation (IEA)
GO component: endoplasmic reticulum membrane (IEA); integral component of membrane (IEA)
Domains: Glycosyl transferase, ALG6/ALG8